Tricarboxylic acid cycle in Shewanella denitrificans (strain OS217 / ATCC BAA-1090 / DSM 15013)

Class: Carbohydrate metabolism

Sub-pathway: succinate from succinyl-CoA (ligase route)
Step 1 of 1: Succinate--CoA ligase [ADP-forming] subunit beta, gene sucC (Sden_2181), UniProt Q12M63, EC 6.2.1.5
  succinyl-CoA + ADP + phosphate => succinate + ATP + CoA [RHEA:17661]
  succinyl-CoA + GDP + phosphate => GTP + succinate + CoA [RHEA:22120]
  Cofactors: Mg(2+)
  Function: Succinyl-CoA synthetase functions in the citric acid cycle (TCA), coupling the hydrolysis of succinyl-CoA to the synthesis of either ATP or GTP and thus represents the only step of substrate-level phosphorylation in the TCA. The beta subunit provides nucleotide specificity of the enzyme and binds the substrate succinate, while the binding sites for coenzyme A and phosphate are found in the alpha subunit.
  Evidence for the pathway: by sequence model
